Organism: Saccharomyces cerevisiae
Source: iPTMnet
Note: the organism is that of the substrates

Substrates (phosphorylation sites) (6):
- SGV1 (cyclin-dependent serine/threonine protein kinase SGV1): T240 (PhosphoGRID); PMID 11875433, 12215532, 17287358, 18407956, 19684113, 19779198, 21126336
- IME2 (protein kinase IME2): T242 (PhosphoGRID); Y244 (PhosphoGRID); PMID 14612412, 16684773, 20489023
- KIN28 (TFIIH complex serine/threonine-protein kinase subunit KIN28): T162 (PhosphoGRID); T162 (RLIMS-P); PMID 10373527, 11805111, 11839796, 15665377, 17330950, 17563356, 17956857, 18407956, 20489023, 9774652
- CTK1 (cyclin-dependent serine/threonine protein kinase CTK1): T338 (PhosphoGRID); PMID 11875433, 15870265, 18407956
- CDC28 (cyclin-dependent serine/threonine-protein kinase CDC28): T169 (PhosphoGRID); T169 (RLIMS-P); PMID 10793138, 11739722, 15665377, 17330950, 19779198, 21126336, 8752211, 8754858, 9566911
- SMK1 (mitogen-activated protein kinase SMK1): T207 (RLIMS-P); PMID 28223369

Enzyme: CAK1
